Left side:
- a 1-O-(1Z-alkenyl)-sn-glycero-3-phosphocholine [1-(Z)-alk-1-enyl-sn-glycero-3-phosphocholine] (outside): CHEBI:77287; formula C10H21NO6PR, charge 0; SMILES */C=C\OC[C@@H](O)COP(=O)([O-])OCC[N+](C)(C)C
- H(+) [hydron] (outside): CHEBI:15378; formula H, charge 1; SMILES [H+]
Right side:
- a 1-O-(1Z-alkenyl)-sn-glycero-3-phosphocholine [1-(Z)-alk-1-enyl-sn-glycero-3-phosphocholine] (inside): CHEBI:77287; formula C10H21NO6PR, charge 0; SMILES */C=C\OC[C@@H](O)COP(=O)([O-])OCC[N+](C)(C)C
- H(+) [hydron] (inside): CHEBI:15378; formula H, charge 1; SMILES [H+]
Reaction SMILES (left to right): */C=C\OC[C@@H](O)COP(=O)([O-])OCC[N+](C)(C)C.[H+]>>*/C=C\OC[C@@H](O)COP(=O)([O-])OCC[N+](C)(C)C.[H+]
Status: approved, transport across a membrane, chemically balanced.

Enzymes curated in Swiss-Prot (7 proteins, 7 organisms):
- Homo sapiens (Human): SPNS1, Protein spinster homolog 1 (Q9H2V7; experimental; PMID:36161949)
- Mus musculus (Mouse): Spns1, Protein spinster homolog 1 (Q8R0G7; experimental; PMID:36161949)
- Bos taurus (Bovine): SPNS1, Protein spinster homolog 1 (Q08DX7; by similarity)
- Danio rerio (Zebrafish) (Brachydanio rerio): spns1, Protein spinster homolog 1 (Q7ZU13; by similarity)
- Rattus norvegicus (Rat): Spns1, Protein spinster homolog 1 (Q2YDU8; by similarity)
- Xenopus laevis (African clawed frog): spns1, Protein spinster homolog 1 (Q5XGK0; by similarity)
- Xenopus tropicalis (Western clawed frog) (Silurana tropicalis): spns1, Protein spinster homolog 1 (A8WGF7; by similarity)

Literature: PMID:36161949

These participants make up RHEA:74447: a 1-O-(1Z-alkenyl)-sn-glycero-3-phosphocholine(out) + H(+)(out) = a 1-O-(1Z-alkenyl)-sn-glycero-3-phosphocholine(in) + H(+)(in)
General form of 1 reaction(s):
- 1-(1Z-hexadecenyl)-sn-glycero-3-phosphocholine(out) + H(+)(out) = 1-(1Z-hexadecenyl)-sn-glycero-3-phosphocholine(in) + H(+)(in) (RHEA:74431)
